Complex: Abeta(monomer)-APOE complex
Species: Homo sapiens
Database: CORUM
Description: The interaction between APOE and amyloid-beta (Abeta) plays a key role in AD pathogenesis. The APOE-Abeta interaction regulates Abeta aggregation and clearance and therefore directly influences the development of amyloid plaques, congophilic amyloid angiopathy and subsequent tau related pathology (PMID: 32027932). The apolipoprotein E4 (APOE4) gene is the most important genetic risk factor for sporadic Alzheimer's disease (AD). Analysis reveals APOE4 patients with AD have significantly higher oligomeric amyloid-beta burden and exacerbated synapse loss around plaques compared with APOE3 patients. APOE4 protein colocalizes with oligomeric amyloid-beta and enhances synaptic localization of oligomeric amyloid-beta. The levels of synaptic amyloid-beta monomers and SDS-stable dimers and trimers of amyloid-beta were 2- and 4-fold higher, respectively, in APOE4/APOE4 individuals with AD compared with AD patients with with APOE3/APOE3 genotype (PMID: 22637583). Since amyloid-beta was not specified from the authors, amyloid-beta precursor protein (APP) was used for annotation.
Synonyms: Abeta-APOE complex
Functions: amyloid-beta binding; apolipoprotein binding
Disease: APOE4 and Abeta are involved in AD.
Drugs: Aducanumab reduced brain amyloid-beta plaques in a time- and dose-dependent manner and a slowed decline in cognition in the high-dose treated group. It has been the first drug targeting the AD pathologic hallmark and has effectively reduced the clinical progression of the disease, however, was only effective in the mild or early stages of AD (PMID: 36775284). Lecanemab (Leqembi) did not slow cognitive decline in APOE4 carriers; rather, it enhanced the decline in study participants with 2 APOE4 genes (PMID: 37676096).
Cell line: brains from human subjects with AD diagnosis or no cognitive deficits
Purification: far western blotting; fluorescence technology; western blot
Reference: PMID 22637583

Subunits (2):
- APOE (apolipoprotein E): Apolipoprotein E
- APP (amyloid beta precursor protein): Amyloid-beta precursor protein; 1 copies
